SynGO synapse annotation of Gdi1
GO-CAM causal activity model. Organism: Rattus norvegicus.
Rationale: Subcellular fractionation and immunoblotting for RabGDI from the rat brain shows enrichment of RabGDI in the LS2 fraction (presynaptic cytosol).. Experimental description: Materials and Methods: Isolation of synaptic organelles from rat brain homogenates. The methodologies for the isolation and characterization of highly purified rat SVs are based on our previously published protocols.

Annotated activities:
1. activity of Gdi1 [cell fractionation, immunodetection assay: PMID 20926670]
   occurs in: presynaptic cytosol (part of hippocampal formation) [PMID 20926670]

Gene products: Gdi1